Fatty acid beta-oxidation in Shewanella baltica (strain OS155 / ATCC BAA-1091)

Class: Lipid metabolism

Member: 3-ketoacyl-CoA thiolase, gene fadA (Sbal_0020), UniProt A3CYJ3, EC 2.3.1.16
  an acyl-CoA + acetyl-CoA = a 3-oxoacyl-CoA + CoA [RHEA:21564]
  Location: Cytoplasm
  Evidence for the pathway: by sequence model
Member: Fatty acid oxidation complex subunit alpha, gene fadB (Sbal_0021), UniProt A3CYJ4, EC 4.2.1.17, 5.1.2.3, 5.3.3.8, 1.1.1.35
  a (3S)-3-hydroxyacyl-CoA + NAD(+) = a 3-oxoacyl-CoA + NADH + H(+) [RHEA:22432]
  a (3S)-3-hydroxyacyl-CoA = a (2E)-enoyl-CoA + H2O [RHEA:16105]
  a 4-saturated-(3S)-3-hydroxyacyl-CoA = a (3E)-enoyl-CoA + H2O [RHEA:20724]
  (3S)-3-hydroxybutanoyl-CoA = (3R)-3-hydroxybutanoyl-CoA [RHEA:21760]
  a (3Z)-enoyl-CoA = a 4-saturated (2E)-enoyl-CoA [RHEA:45900]
  a (3E)-enoyl-CoA = a 4-saturated (2E)-enoyl-CoA [RHEA:45228]
  Function: Involved in the aerobic and anaerobic degradation of long-chain fatty acids via beta-oxidation cycle. Catalyzes the formation of 3-oxoacyl-CoA from enoyl-CoA via L-3-hydroxyacyl-CoA. It can also use D-3-hydroxyacyl-CoA and cis-3-enoyl-CoA as substrate.
  Evidence for the pathway: by sequence model
Member: 3-ketoacyl-CoA thiolase, gene fadI (Sbal_2761), UniProt A3D685, EC 2.3.1.16
  an acyl-CoA + acetyl-CoA = a 3-oxoacyl-CoA + CoA [RHEA:21564]
  Location: Cytoplasm
  Function: Catalyzes the final step of fatty acid oxidation in which acetyl-CoA is released and the CoA ester of a fatty acid two carbons shorter is formed.
  Evidence for the pathway: by sequence model
Member: Fatty acid oxidation complex subunit alpha, gene fadJ (Sbal_2760), UniProt A3D684, EC 4.2.1.17, 5.1.2.3, 1.1.1.35
  a (3S)-3-hydroxyacyl-CoA = a (2E)-enoyl-CoA + H2O [RHEA:16105]
  a 4-saturated-(3S)-3-hydroxyacyl-CoA = a (3E)-enoyl-CoA + H2O [RHEA:20724]
  a (3S)-3-hydroxyacyl-CoA + NAD(+) = a 3-oxoacyl-CoA + NADH + H(+) [RHEA:22432]
  (3S)-3-hydroxybutanoyl-CoA = (3R)-3-hydroxybutanoyl-CoA [RHEA:21760]
  Location: Cytoplasm
  Function: Catalyzes the formation of a hydroxyacyl-CoA by addition of water on enoyl-CoA. Also exhibits 3-hydroxyacyl-CoA epimerase and 3-hydroxyacyl-CoA dehydrogenase activities.
  Evidence for the pathway: by sequence model
